# hsa-miR-185-3p

Organism: Homo sapiens
Source: DIANA-TarBase

Experimentally supported targets (158):
ABHD2, ADAMTS8, AKT1S1, AMOTL1, ANPEP, APBB1, ARF1, ARHGDIA, ARPC1A, ASPH, ASXL2, ATP2A3, ATP9A, BAHCC1, BAZ2A, BCAP31, BRD2, BRD4, CAP1, CDC42SE1, CDCP1, CDH22, CDK17, CECR2, CELF2,
CFL1, CHCHD6, CIAO1, CNOT9, COL5A2, COL5A3, COLGALT1, CYB561, DDX42, DTX3, EEF2, EIF5A, ELMO2, ENDOD1, ENTREP2, EPB41L3, EPB41L5, EPM2AIP1, FIS1, FLNA, FLNB, FMNL3, FOSL1, FOSL2, FOXO3,
FSCN1, GALNT10, GNAO1, GRK2, GUCD1, H3-3B, HMGA1, HSPH1, ICE2, IDS, IFITM3, INO80D, INPP4B, INSYN1, INTS3, KHSRP, KIAA1671, KIF1C, KMT2B, LCOR, MAGED1, MAPRE1, MDK, MKNK2, MLXIP,
MMP14, MRPL16, MRPS18B, MYADM, MYO19, NECTIN4, NFIC, NFIX, NKD2, NOTCH2, NUMB, NUP153, P3H1, PALM2AKAP2, PHLDA1, PIKFYVE, PKM, PLEKHG6, PLXNA1, PML, POM121C, POU2F2, PPARD, PPRC1, PRPF40B,
PRRC2A, PSMD11, PTP4A2, PTPRF, PTPRN, R3HDM4, RALY, RANBP2, RB1CC1, RBBP6, RELB, RGS16, RNF38, RNPEPL1, RUNX1, RUSC1, SCAF4, SDC3, SEC24A, SEC61A1, SELENOW, SH3PXD2A, SLC75A1, SLC7A8, SMAD4,
SMC5, SNAI2, SOX4, SOX9, SPEN, SPIN1, STK4, STXBP1, SYT13, TASOR2, THY1, TLN1, TM9SF1, TMEM201, TMEM231, TMPPE, TOM1L2, TOR4A, TP53BP1, TPPP3, TRAPPC10, TSPAN5, TXLNA, UBALD2, UBE2O,
WASF2, WNK1, WRNIP1, XYLT2, ZMIZ2, ZNF608, ZNF827, ZYX
